# phosphoglucomutase (glucose-cofactor)
EC 5.4.2.5
Class: Isomerases > Intramolecular transferases > Phosphotransferases (phosphomutases)
Systematic name: alpha-D-glucose 1,6-phosphomutase (glucose-cofactor)
Also called: glucose phosphomutase (ambiguous); glucose-1-phosphate phosphotransferase

## Reaction
alpha-D-glucose 1-phosphate = D-glucose 6-phosphate

## Reactions in KEGG
D-Glucose 1-phosphate <=> alpha-D-Glucose 6-phosphate (R00959)
D-Glucose 1-phosphate <=> D-Glucose 6-phosphate (R08639)

## Substrates
alpha-D-glucose 1-phosphate

## Products
D-glucose 6-phosphate

## Pathways
Amino sugar and nucleotide sugar metabolism (map00520)
Biosynthesis of secondary metabolites (map01110)

## Comment
The enzyme is activated by D-glucose, which probably acts as an acceptor for a phosphate residue from the substrate, thus being itself converted into the product. cf. EC 5.4.2.2, phosphoglucomutase (alpha-D-glucose-1,6-bisphosphate-dependent).

## History
EC 5.4.2.5 created 1972 as EC 2.7.5.5, transferred 1984 to EC 5.4.2.5

## References
FUJIMOTO A et al. D-GLUCOSE-I-PHOSPHATE:D-GLUCOSE-6-PHOSPHOTRANSFERASE. Biochim Biophys Acta 96:91-101 (1965) PMID:14285271
Ray WJ Jr and Peck EJ Jr. Phosphomutases. In: Boyer PD (ed). The Enzymes. 3rd ed. Vol. 6. 1972. p. 407-477.
